# Loxiglumide (JAN/INN)
KEGG drug D01113

Properties
  Formula: C21H30Cl2N2O5
  Exact mass: 460.1532
  Mol weight: 461.38

Efficacy
  Anti-ulcerative, Cholecystokinin receptor antagonist

Targets
  CCKAR

Pathways of the targets
  Neuroactive ligand-receptor interaction (hsa04080)
  Pancreatic secretion (hsa04972)

Classification
  Target-based classification of drugs > G Protein-coupled receptors > Rhodopsin family > Cholecystokinin > CCKAR

Cross-references
  CAS: 107097-80-3
  PubChem: 7848176
  LigandBox: D01113
  NIKKAJI: J327.512D
